SynGO synapse annotation of Adora1
GO-CAM causal activity model. Organism: Rattus norvegicus.
Rationale: The location of the adenosine A1 receptor was assessed by pre-embedding immunoperoxidase and immunogold labelling. The A1 receptor was found in dendrites and spines (Table1 and 2, Fig.2-6). Immunoreactivity was found on plasma membranes, but also on endomembranes. An affinity purified polyclonal antiserum was raised against a synthetic rat peptide (aa309-326) in the C-terminus of the receptor. The specificity of the antibody was tested by Western Blot and IHC using wildtype and A1 KO mice (Fig.1).. Experimental description: Six adult male Sprague-Dawleyrats (200-250 g; Taconic Farms, Germantown, NY) weredeeply anesthetized by... The control experiments to test the antibody specificity were performed in mice.

Annotated activities:
1. activity of Adora1 [electron microscopy, immunodetection assay: PMID 16952160]
   occurs in: postsynaptic membrane (part of medulla oblongata) [PMID 16952160]

Gene products: Adora1